Reaction: 4-alpha-D-[(1->4)-alpha-D-glucano]trehalose glucanohydrolase (trehalose-producing)
KEGG reaction R11256

Equation
1-alpha-D-[(1->4)-alpha-D-Glucosyl](n-1)-alpha-D-glucopyranoside + H2O <=> alpha,alpha-Trehalose + Maltodextrin

Compounds
H2O (C00001, H2O)
alpha,alpha-Trehalose (C01083, C12H22O11)
Maltodextrin (C01935, H2O(C6H10O5)n)
1-alpha-D-[(1->4)-alpha-D-Glucosyl](n-1)-alpha-D-glucopyranoside (C06400, C12H22O11(C6H10O5)n)

Substrate-product pairs
alpha,alpha-Trehalose / 1-alpha-D-[(1->4)-alpha-D-Glucosyl](n-1)-alpha-D-glucopyranoside (RC00049)

Pathways
Starch and sucrose metabolism (map00500)
Metabolic pathways (map01100)
Biosynthesis of secondary metabolites (map01110)

Modules
Trehalose biosynthesis, D-glucose-1P => trehalose (M00565)

Enzymes
4-alpha-D-{(1->4)-alpha-D-glucano}trehalose trehalohydrolase (EC 3.2.1.141)

Orthologs
maltooligosyltrehalose trehalohydrolase (treZ, glgZ, K01236)
